3-[(2E,4E,8S,10E,12Z)-4,8-dimethyltetradeca-2,4,10,12-tetraenoyl]-4-hydroxy-5-(4-hydroxyphenyl)-1,2-dihydropyridin-2-one = ilicicolin H
Rhea reaction RHEA:64568

Left side:
- 3-[(2E,4E,8S,10E,12Z)-4,8-dimethyltetradeca-2,4,10,12-tetraenoyl]-4-hydroxy-5-(4-hydroxyphenyl)-1,2-dihydropyridin-2-one: CHEBI:155889; formula C27H31NO4, charge 0; SMILES C/C=C\C=C\C[C@@H](C)CC/C=C(C)/C=C/C(=O)c1c(O)c(-c2ccc(O)cc2)c[nH]c1=O
Right side:
- ilicicolin H: CHEBI:77772; formula C27H31NO4, charge 0; SMILES C/C=C/[C@@H]1[C@H]2C[C@@H](C)CC[C@@H]2C(C)=C[C@H]1C(=O)c1c(O)c(-c2ccc(O)cc2)c[nH]c1=O
Reaction SMILES (left to right): C/C=C\C=C\C[C@@H](C)CC/C=C(C)/C=C/C(=O)C1=C(O)C(C2=CC=C(O)C=C2)=CNC1=O>>[H][C@]12CC[C@H](C)C[C@]1([H])[C@@H](/C=C/C)[C@H](C(=O)C1=C(O)C(C3=CC=C(O)C=C3)=CNC1=O)C=C2C
Status: approved, chemically balanced.

Enzymes curated in Swiss-Prot (2 proteins, 2 organisms):
- Neonectria sp. (strain DH2): iliD, S-adenosyl-L-methionine-dependent Diels-Alderase iliD (P0DO33; physiological direction left-to-right; experimental; PMID:31216742)
- Trichoderma reesei (strain QM6a) (Filamentous fungus) (Hypocrea jecorina): iliD, S-adenosyl-L-methionine-dependent Diels-Alderase iliD (P9WEU0; physiological direction left-to-right; experimental; PMID:34947016)

Literature: PMID:31216742
